MI-induced cardiac-derived EVs potentially regulate myocardial and brain Nrf2 signaling pathways by intra- and inter-organ communication
Regulation of Nrf2 signaling pathway in heart failure: Role of extracellular vesicles and non-coding RNAs. Changhai Tian, et al. Free Radic Biol Med. ;167:218-231. PMC8096694, F3

Under cardiac stress, fibroblast-derived EVs with miRNAs targeting Nrf2 mRNA inhibits Nrf2 translation in cardiomyocytes contributing to the dysregulation of antioxidant genes during MI (A); Nrf2 signaling was dysregulated in the rostral ventrolateral medulla (RVLM) in rats with heart failure, contributing to the increased ROS and sympathetic nerve activity (SNA) (B); Circulating cardiac-derived EVs may potentially mediate heart-brain communication through targeting brain the Nrf2 signaling pathway in heart failure (C); 1: Myocardial Infarction (MI); 2: Ligation of Left Anterior Descending (LAD) coronary artery

Possible Homo sapiens genes, matched automatically to the figure's text: TNF, KEAP1, AREL1
Possible Mus musculus genes, matched automatically to the figure's text: Mir28a, Tnf, Keap1, Mir343, Arel1, 106821731
